# EYA1 (EYA transcriptional coactivator and phosphatase 1)

Organism: Homo sapiens
Source: CollecTRI2
Regulator class: candidate transcription cofactor
Content: signed links from curated resources and from text mining of abstracts (ExTRI2); counts in brackets are statements of an increase or a decrease

Activated targets (24):
- ATOH1 (atonal bHLH transcription factor 1): ExTRI2 (4 up, 0 down); PMID 22340499, 23614009
- CCNA1 (cyclin A1): ExTRI2 (2 up, 0 down); PMID 34561318
- CCND1 (cyclin D1): ExTRI2 (2 up, 0 down); PMID 23636126
- CDH2 (cadherin 2): ExTRI2; PMID 31105839
- FGF10 (fibroblast growth factor 10): ExTRI2; PMID 21129374
- FGF8 (fibroblast growth factor 8): ExTRI2; PMID 21364285
- FNDC3B (fibronectin type III domain containing 3B): ExTRI2; PMID 31105839
- GCM2 (GCM transcription factor 2): ExTRI2; PMID 12070080
- GDNF (glial cell derived neurotrophic factor): ExTRI2 (4 up, 0 down); PMID 17785448, 16018995, 31720997, 29483821, 14673635
- GLI1 (GLI family zinc finger 1): ExTRI2, Pavlidis2021 (2 up, 0 down); PMID 25816987
- ITPR3 (inositol 1,4,5-trisphosphate receptor type 3): ExTRI2; PMID 37181748
- MYC (MYC proto-oncogene, bHLH transcription factor): ExTRI2; PMID 27795300, 33594762
- MYOD1 (myogenic differentiation 1): ExTRI2; PMID 27849571
- NRP1 (neuropilin 1): Pavlidis2021; PMID 25816987
- NRP2 (neuropilin 2): Pavlidis2021; PMID 25816987
- PAX1 (paired box 1): ExTRI2; PMID 16530750
- PAX3 (paired box 3): ExTRI2; PMID 17098221
- POU2F3 (POU class 2 homeobox 3): ExTRI2; PMID 37181748
- POU4F3 (POU class 4 homeobox 3): ExTRI2; PMID 23614009
- SALL1 (spalt like transcription factor 1): ExTRI2; PMID 16670092
- SIX1 (SIX homeobox 1): ExTRI2 (4 up, 0 down); PMID 12070080, 37181748, 12874121
- SIX2 (SIX homeobox 2): ExTRI2 (3 up, 1 down); PMID 17785448, 25458011, 31720997
- SOX2 (SRY-box transcription factor 2): ExTRI2 (2 up, 0 down); PMID 33723076
- TGFB1 (transforming growth factor beta 1): ExTRI2 (2 up, 0 down); PMID 34561318

Repressed targets (4):
- CDH1 (cadherin 1): ExTRI2; PMID 31105839
- NOTCH1 (notch receptor 1): ExTRI2; PMID 29140246
- PAX8 (paired box 8): ExTRI2; PMID 30617614
- SHH (sonic hedgehog signaling molecule): ExTRI2; PMID 29257230, 25816987, 21129374

Targets with no sign in the literature, given a positive sign by the database's default rules (11):
- NEUROG1 (neurogenin 1): ExTRI2; PMID 15817220
- EYA4 (EYA transcriptional coactivator and phosphatase 4): ExTRI2; PMID 15492887
- NEUROD1 (neuronal differentiation 1): ExTRI2; PMID 15817220
- FGFR2 (fibroblast growth factor receptor 2): ExTRI2; PMID 16442091
- FGFR1 (fibroblast growth factor receptor 1): ExTRI2; PMID 16442091
- DACH1 (dachshund family transcription factor 1): ExTRI2; PMID 11804780
- GOLGB1 (golgin B1): ExTRI2; PMID 33472197
- TBX1 (T-box transcription factor 1): ExTRI2; PMID 15817220
- VEGFA (vascular endothelial growth factor A): ExTRI2; PMID 32456711
- PAX2 (paired box 2): ExTRI2; PMID 12783782
- FGF2 (fibroblast growth factor 2): ExTRI2; PMID 32456711
